probable transcriptional regulator (PA2879); also called hpkR

Organism: Pseudomonas aeruginosa PAO1
Location: Cytoplasmic
General function: regulation of transcription, DNA-templated
Specific function: sequence-specific DNA binding transcription factor activity